Organism: Mus musculus

Components:
- Ccnd3 (G1/S-specific cyclin-D3, UniProt P30282)
- Cdk6 (Cyclin-dependent kinase 6, UniProt Q64261)

Evidence: physical interaction evidence used in manual assertion (ECO:0000353); intact:EBI-375368

Complex: Cyclin D3-CDK6 complex
Complex Portal accession: CPX-2079

Required for G1 to S phase transition of the mitotic cell cycle. Phosphorylation of Rb proteins by cyclin D:CDK6 complexes leads to their partial inactivation which allows transcription of E2F-controlled genes such as cyclin E1, which activates the downstream Cdk2 kinase. Complex formation enables substrate binding to the kinase, leads to a rearrangement of the catalytic site and exposes Thr-177 of CDK6 for phosphorylation and subsequent activation.

Gene Ontology: cyclin D3-CDK6 complex (GO:0097133); G1/S transition of mitotic cel (GO:0000082)